Cholesterol-associated
Mus musculus, MitoCarta3.0 (Rath et al. 2021, PMID:33174596)

Parent terms: is a Lipid metabolism

Members (2):
- Fdps (farnesyl diphosphate synthetase): (inner membrane)
- Idi1 (isopentenyl-diphosphate delta isomerase): (matrix)
